Reaction: (R)-glycerate (MNXM1136254) + NAD(P) (MNXM137) = NAD(P)H (MNXM162231) + 3-hydroxypyruvate (MNXM392)
Not balanced or not checked.

The same reaction in each source database:
- MetaCyc: D-glycerate + NAD(P)+ <=> 3-hydroxypyruvate + NAD(P)H + H+
- ModelSEED: Glycerate + NAD-P-OR-NOP = H+ + Hydroxypyruvate + NADH-P-OR-NOP

Names: D-glycerate:NADP+ 2-oxidoreductase; D-glycerate dehydrogenase; HYDROXYPYRUVATE-REDUCTASE-RXN.c; Hydroxypyruvate reductase; NADH:hydroxypyruvate reductase; beta-hydroxypyruvate reductase; hydroxypyruvate reductase; HYDROXYPYRUVATE-REDUCTASE-RXN.m
EC numbers: 1.1.1.81 (hydroxypyruvate reductase)
Source identifiers: MetaCyc HYDROXYPYRUVATE-REDUCTASE-RXN, ModelSEED rxn19919, ModelSEED rxn27941
MetaNetX MNXR115974
